Dynorphins
organism not stated, Comparative Toxicogenomics Database, MeSH D004399

Interactions in context:
- Dynorphins binds to and results in increased activity of OPRK1 protein (PMID 10940359)
